Organism: Mus musculus
Source: miRTarBase
Content: experimentally tested microRNA to target interactions; genes are those of the organism named

Repressed targets with strong evidence (1):
- Tnfrsf1a (tumor necrosis factor receptor superfamily, member 1a): ELISA, Luciferase reporter assay, qRT-PCR; PMID 25995337

Weak evidence from HITS-CLIP, PMID 21258322 (24):
B4galnt2, Ccdc127, Chic1, Dqx1, Exoc8, Gtpbp3, Herpud2, Ints6, Kalrn, Ly6e, Mbd4, Mobp, Nrep, Pdzd8, Pfas, Ptgr3, Ripor2, Rnd1, Sf3a1, Supt7l, Trub1, Uvssa, Zbtb8b, Zfp446

Weak evidence from HITS-CLIP, PMID 23142080 (8):
Adrb1, Hao1, Hoxc10, Mat2a, Mfsd6, Ms4a6b, Pphln1, Rapgef6

Weak evidence from HITS-CLIP, PMID 25083871 (4):
Dnase2a St18 Trps1 Dnmt3a

microRNA: mmu-miR-511-5p
